Curated chemical-gene interactions, Comparative Toxicogenomics Database
Organism: Homo sapiens

The compound results in decreased activity of protein:
- ABCB11 (PMID 24014644)

Interactions in context:
- the compound inhibits the reaction [ABCB11 protein results in increased transport of Taurocholic Acid] (PMID 24014644)
- CYP2C19 gene SNP affects the reaction [1-naphthol affects the abundance of the compound] (PMID 33771511)
- CYP2D6 gene SNP affects the reaction [1-naphthol affects the abundance of the compound] (PMID 33771511)
- CYP3A4 protein affects the metabolism of the compound (PMID 2271712)
- CYP3A7 promoter polymorphism affects the abundance of the compound (PMID 15985487)
- CYP3A7 protein results in increased hydroxylation of the compound (PMID 15985487)
- CYP3A7 protein results in increased oxidation of the compound (PMID 33821626)
- Ritonavir inhibits the reaction [CYP3A7 protein results in increased oxidation of the compound] (PMID 33821626)
- Dexamethasone inhibits the reaction [IL1B protein results in increased abundance of the compound] (PMID 12548226)
- IL1B protein results in increased abundance of the compound (PMID 12548226)
- the compound inhibits the reaction [NAT1 protein results in increased acetylation of 4-Aminobenzoic Acid] (PMID 11470991)
- the compound promotes the reaction [NAT1 protein results in increased acetylation of 4-Aminobenzoic Acid] (PMID 11470991)
- POMC results in increased abundance of the compound (PMID 2161262)
- PRL protein results in increased abundance of the compound (PMID 2943108)
- Betulinic Acid inhibits the reaction [SLC10A1 protein results in increased uptake of the compound] (PMID 34079822)
- Cyclosporine inhibits the reaction [SLC10A1 protein results in increased uptake of the compound] (PMID 34079822)
- the compound inhibits the reaction [SLC10A1 protein results in increased uptake of the compound] (PMID 34079822)
- the compound inhibits the reaction [SLC10A1 protein results in increased uptake of Taurocholic Acid] (PMID 34079822)
- the compound inhibits the reaction [SLC10A1 protein results in increased uptake of Taurolithocholic Acid] (PMID 34079822)
- Erythrosine inhibits the reaction [SLC10A1 protein results in increased uptake of the compound] (PMID 34079822)
- Irbesartan inhibits the reaction [SLC10A1 protein results in increased uptake of the compound] (PMID 34079822)
- SLC10A1 protein results in increased uptake of the compound (PMID 34079822)
- Sodium deficiency inhibits the reaction [SLC10A1 protein results in increased uptake of the compound] (PMID 34079822)
- Sulfobromophthalein inhibits the reaction [SLC10A1 protein results in increased uptake of the compound] (PMID 34079822)
- Taurolithocholic Acid inhibits the reaction [SLC10A1 protein results in increased uptake of the compound] (PMID 34079822)
- Troglitazone inhibits the reaction [SLC10A1 protein results in increased uptake of the compound] (PMID 34079822)
- betulin affects the reaction [SLC10A6 protein results in increased uptake of the compound] (PMID 34079822)
- Betulinic Acid inhibits the reaction [SLC10A6 protein results in increased uptake of the compound] (PMID 34079822)
- Cyclosporine inhibits the reaction [SLC10A6 protein results in increased uptake of the compound] (PMID 34079822)
- the compound affects the reaction [SLC10A6 protein results in increased uptake of the compound] (PMID 34079822)
- the compound inhibits the reaction [SLC10A6 protein results in increased uptake of Taurolithocholic Acid] (PMID 34079822)
- Erythrosine inhibits the reaction [SLC10A6 protein results in increased uptake of the compound] (PMID 34079822)
- Irbesartan inhibits the reaction [SLC10A6 protein results in increased uptake of the compound] (PMID 34079822)
- Losartan inhibits the reaction [SLC10A6 protein results in increased uptake of the compound] (PMID 34079822)
- lupenone affects the reaction [SLC10A6 protein results in increased uptake of the compound] (PMID 34079822)
- SLC10A6 protein results in increased uptake of the compound (PMID 34079822)
- Sodium deficiency inhibits the reaction [SLC10A6 protein results in increased uptake of the compound] (PMID 34079822)
- Sulfobromophthalein inhibits the reaction [SLC10A6 protein results in increased uptake of the compound] (PMID 34079822)
- Taurocholic Acid affects the reaction [SLC10A6 protein results in increased uptake of the compound] (PMID 34079822)
- Taurolithocholic Acid inhibits the reaction [SLC10A6 protein results in increased uptake of the compound] (PMID 34079822)
- Troglitazone inhibits the reaction [SLC10A6 protein results in increased uptake of the compound] (PMID 34079822)
- SLC22A11 protein affects the transport of the compound (PMID 10660625)
- SLC22A7 protein results in increased transport of the compound (PMID 15901346)
- SLC22A8 protein affects the transport of the compound (PMID 11306713)
- SLC22A8 protein results in increased uptake of the compound (PMID 16098483, 17255469)
- the compound inhibits the reaction [SLC22A9 protein results in increased uptake of estrone sulfate] (PMID 17132213)
- the compound inhibits the reaction [SLCO1B1 protein results in increased susceptibility to cyanoginosin LR] (PMID 26134461)
- the compound inhibits the reaction [SLCO1B1 protein results in increased susceptibility to Okadaic Acid] (PMID 26134461)
- the compound inhibits the reaction [SLCO1B3 protein results in increased susceptibility to cyanoginosin LR] (PMID 26134461)
- the compound inhibits the reaction [SLCO1B3 protein results in increased susceptibility to Okadaic Acid] (PMID 26134461)
- STS protein affects the metabolism of the compound (PMID 16054388)

Effects on cell and tissue processes:
- [[Goserelin co-treated with Dutasteride co-treated with bicalutamide co-treated with Ketoconazole] affects androgen metabolic process] which results in decreased abundance of the compound, in Serum (PMID 24323034)
- the compound promotes the reaction [Calcitriol results in increased cell differentiation], in Bone and Bones, Cell Line, Tumor (PMID 9444968)
- the compound promotes the reaction [Calcitriol results in increased cell differentiation], in Bone and Bones, Cells, Cultured (PMID 9444968)
- [monobutyl phthalate results in decreased dehydroepiandrosterone secretion] which results in decreased abundance of the compound, in Serum (PMID 24945889)
- [[Phthalic Acids results in increased abundance of mono-benzyl phthalate] which results in decreased dehydroepiandrosterone secretion] which results in decreased abundance of the compound, in Serum (PMID 28637469)

Compound: Dehydroepiandrosterone Sulfate (MeSH D019314)
